Automatic matches of the figure's words to Homo sapiens gene names (unchecked): CD4, CD19, BAX

Caption: Possible mechanism of action of DLP120 in H22 tumor-bearing mice.
Paper: Protective Effect of the Polysaccharides from Taraxacum mongolicum Leaf by Modulating the p53 Signaling Pathway in H22 Tumor-Bearing Mice. Pei Chen, et al. Foods. 2022 Nov;11(21):3340. PMC9656931, F10
Pathway figure: Protective Effect of the Polysaccharides from Taraxacum mongolicum Leaf by Modulating the p53 Signaling Pathway in H22 Tumor-Bearing Mice
